Organism: Homo sapiens

Complexes listed under this subunit:
- Gcd10p/Gcd14p complex: TRMT61A, TRMT61B, [this subunit] [Compleat; PMID 10779558]
- tRNA (adenine(58)-N(1))-methyltransferase complex: TRMT61A x2, [this subunit] x2 [ComplexPortal, PDB, hu.MAP2; PMID 29072297, 16043508, 14755292, 26470919; PDB:5cd1, PDB:5CCX, PDB:5ccx, PDB:5CD1, PDB:5ccb, PDB:5CCB]

Subunit: TRMT6